Automatic matches of the figure's words to Homo sapiens gene names (unchecked): SQSTM1, M6PR, LAMP1, LRRK2

Caption: Left panel: Balanced autophagic flux. Rab5-positive early endosomes are the initial sorting station of the endocytic pathway. Normally, endocytic cargoes are either recycled to the cell surface or degraded via lysosomes. Rab5-positive early endosomes mature into late endosomes through a process called ‘Rab conversion’. Late endosomes, containing cargo from early endosomes, acquire newly synthesized lysosomal hydrolases and continue to mature and may eventually fuse with lysosomes. The resultant endolysosome matures into a classical highly acidic lysosome containing Lamp1 and the hydrolases and proteases necessary for degradation. Autophagosomes, the major cargo vesicle for macroautophagy, also traffic cargo to the lysosome for degradation, thereby forming an autolysosome. Under normal cellular homeostasis, endolysosomal function and autophagic flux are ‘balanced’.Middle panel: Acute rotenone dosing causes selective endolysosomal defects. Rotenone causes oxidative stress and activates LRRK2, and the resultant increase in LRRK2 kinase activity leads to phosphorylation of Rab10 and accumulation of swollen, Rab5-positive early endosomes. The apparent failure of Rab5-positive early endosomes to mature properly decreases the number of late endosomes and lysosomes, which likely impairs degradation and likely explains the accumulation of α-synuclein. At this stage, autophagosomes, labeled with p62 are unaffected.Right panel: Combined endolysosomal and autophagic deficits in endpoint rotenone and iPD. With continued cellular stress (mitochondrial impairment and LRRK2 activation), the endolysosomal deficits persist and worsen, and there are eventually fewer lysosomes with which autophagosome can fuse. As a result, p62-positive autophagosomes accumulate. Additionally, the finding of extra-lysosomal cathepsin D suggests that lysosomal integrity may be compromised. At this stage, there is ongoing neurodegeneration and depletion of dopamine neurons.
Paper: LRRK2 inhibition prevents endolysosomal deficits seen in human Parkinson’s disease. Emily M. Rocha, et al. Neurobiol Dis. ;134:104626-104626. PMC7345850, Fig. 9
Pathway figure: Left panel: Balanced autophagic flux
